A human disease entry

## Genes
* (VKCFD1) GGCX (gamma-glutamyl carboxylase)
* (VKCFD2) VKORC1 (vitamin K epoxide reductase complex subunit 1)

## Pathways
* Biosynthesis of cofactors (hsa01240)
* Ubiquinone and other terpenoid-quinone biosynthesis (hsa00130)

## Drugs
* Phytonadione

The disease described above: Combined deficiency of vitamin K-dependent clotting factors
KEGG disease H00995
Category: Cardiovascular disease

Combined vitamin K-dependent clotting factors deficiency (VKCFD) is a rare congenital bleeding disorder consisting of a deficiency of clotting factors II, VII, IX, and X , as well as the coagulation inhibitors protein C, protein S, and protein Z. VKCFD leads to a bleeding tendency with a variegate clinical picture. Two subtypes have been identified, deriving from mutations of two enzymes of the vitamin K cycle. VKCFD type1 is defined by defective GGCX activity, while VKCFD type 2 derives from functional deficiency of VKORC.

## Classification
* Human diseases in ICD-11 classification > 03 Diseases of the blood or blood-forming organs > Coagulation defects, purpura or other haemorrhagic or related conditions > Coagulation defects > Congenital or constitutional haemorrhagic condition > 3B14  Other inherited coagulation factor deficiency with bleeding tendency

## Cross-references
* ICD-11: 3B14.2
* MeSH: C564741 C564393
* OMIM: 277450 607473

## References
* Napolitano M et al. Hereditary combined deficiency of the vitamin K-dependent clotting factors. Orphanet J Rare Dis 5:21 (2010) doi:10.1186/1750-1172-5-21
* Brenner B et al. A missense mutation in gamma-glutamyl carboxylase gene causes combined deficiency of all vitamin K-dependent blood coagulation factors. Blood 92:4554-9 (1998) PMID:9845520 [GGCX]
* Rost S et al. Mutations in VKORC1 cause warfarin resistance and multiple coagulation factor deficiency type 2. Nature 427:537-41 (2004) PMID:14765194 [VKORC1]
